Suramin
Canis lupus familiaris, Comparative Toxicogenomics Database, MeSH D013498

Effects on cell and tissue processes:
- Suramin inhibits the reaction [alpha,beta-methyleneadenosine 5'-triphosphate results in increased vasoconstriction], in Splenic Artery (PMID 8925875)
- Suramin inhibits the reaction [Phentolamine results in decreased vasoconstriction], in Splenic Artery (PMID 8925875)
- Suramin inhibits the reaction [Phentolamine results in increased vasoconstriction], in Splenic Artery (PMID 8925875)
- Suramin results in decreased vasoconstriction, in Splenic Artery (PMID 8925875)
- Suramin results in decreased vasoconstriction, in Ear, Arteries (PMID 9314030)
